# neuregulin-1
Type: peptide

Targets:
erb-b2 receptor tyrosine kinase 3 [ERBB3] (pIC50 8.3; human; NRG-1β; PMID 10214951)
erb-b2 receptor tyrosine kinase 3 [ERBB3] (pKd 8.9; human; NRG-1β; PMID 9305636)
erb-b2 receptor tyrosine kinase 3 [ERBB3] (non-selective; pIC50 9.3; human; NRG-1α; PMID 10214951)
erb-b2 receptor tyrosine kinase 4 [ERBB4] (non-selective; pIC50 6.3; human; NRG-1α; PMID 10214951)
erb-b2 receptor tyrosine kinase 4 [ERBB4] (pIC50 8.3; human; NRG-1β; PMID 10214951)
erb-b2 receptor tyrosine kinase 4 [ERBB4] (pKd 9.1; human; NRG-1β; PMID 9305636)